Pathway figure: RAS/mitogen-activated protein kinase (MAPK) signaling pathway and associated developmental syndromes (indicated by dashed lines)
Paper: Nonreentrant atrial tachycardia occurs independently of hypertrophic cardiomyopathy in RASopathy patients. Mark D. Levin, et al. Am J Med Genet A. 2018 Aug;176(8):1711-1722. PMC6107379, FIGURE 1
Text mining of the figure suggests these Homo sapiens genes: KRAS, SOS1, GRB2, CBL, CS, NF1, SHOC2, SPRED1, BRAF

Caption: The RAS/mitogen-activated protein kinase (MAPK) signaling pathway and associated developmental syndromes (indicated by dashed lines). The MAPK signaling pathway of protein kinases is critically involved in cell proliferation, differentiation, motility, apoptosis, and senescence. The RAS/MAPK pathway proteins with germline mutations in their respective genes are associated with Noonan (NS), Noonan syndrome with multiple lentigines (NSML)(LEOPARD), neurofibromatosis, type 1 (NF1), capillary malformation–arteriovenous malformation (CM-AVM) due to RAS1 mutations, Costello (CS), Cardiofaciocutaneous (CFC) and Legius syndromes. Figure reprinted from with permission from Elsevier. [Color figure can be viewed at wileyonlinelibrary.com]
